Class: ion channel

Ligands:
- 5-Hydroxymethyl-2-furfural (channel blocker, inhibition; pIC50 6.4; human; PMID 32434851)
- Ag+ (inhibitor, non-selective; human)
- Hg2+ (inhibitor, non-selective; human)
- compound 1 [PMID: 23113556] (inhibitor, inhibition; pIC50 5.1; human; PMID 23113556)
- pCMBS (inhibitor; human)

Target: AQP1
Family: Aquaporins
Genes: human AQP1; mouse Aqp1; rat Aqp1